Organism: Homo sapiens

Regulation collected from pathway and interaction resources:
1. AR (Androgen receptor) regulates transcription of [this gene product] [HTRIdb; PMID 20610535]
2. FOXP3 (Forkhead box protein P3) regulates transcription of [this gene product] [HTRIdb; PMID 20554955]
3. Binding partners, no direction known: CUL3 [BioGRID, HINT, IntAct, Lit-BM-17; PMID 31652307, 30190310, 34591642, 21988832, 21145461]

Intercellular roles and location: intracellular, transmembrane, transmembrane predicted

Target: KLHL5
Identifier: Q96PQ7
Protein name: Kelch-like protein 5